Caption: A mechanistic diagram showing how Notch could promote EMT progress.
Paper: The Role of Notch Signaling Pathway in Epithelial-Mesenchymal Transition (EMT) During Development and Tumor Aggressiveness. Zhiwei Wang, et al. Curr Drug Targets. ;11(6):745-751. PMC3084452, Fig. (1)
Pathway figure: Mechanistic diagram showing how Notch could promote EMT progress
